Organism: Polynucleobacter asymbioticus (strain DSM 18221 / CIP 109841 / QLW-P1DMWA-1) (Polynucleobacter necessarius subsp. asymbioticus)

Member: UDP-3-O-acylglucosamine N-acyltransferase, gene lpxD (Pnuc_1441), UniProt A4SYU1, EC 2.3.1.191
  a UDP-3-O-[(3R)-3-hydroxyacyl]-alpha-D-glucosamine + a (3R)-hydroxyacyl-[ACP] = a UDP-2-N,3-O-bis[(3R)-3-hydroxyacyl]-alpha-D-glucosamine + holo-[ACP] + H(+) [RHEA:53836]
  Evidence for the pathway: by sequence model

Pathway: LPS lipid A biosynthesis (bacterial outer membrane biogenesis) in Polynucleobacter asymbioticus (strain DSM 18221 / CIP 109841 / QLW-P1DMWA-1) (Polynucleobacter necessarius subsp. asymbioticus).
